Regulator: SETDB2 (SET domain bifurcated histone lysine methyltransferase 2)
Species: Homo sapiens
Database: CollecTRI2
Regulator class: DNA-binding transcription factor
Content: signed links from curated resources and from text mining of abstracts (ExTRI2); counts in brackets are statements of an increase or a decrease

Repressed targets (15):
- CADM1 (cell adhesion molecule 1): ExTRI2 (0 up, 2 down); PMID 27572307
- CAV1 (caveolin 1): ExTRI2; PMID 30670717
- CDKN2C (cyclin dependent kinase inhibitor 2C): ExTRI2; PMID 29694893
- CHRD (chordin): ExTRI2; PMID 20133783
- CXCL3 (C-X-C motif chemokine ligand 3): ExTRI2; PMID 25419628
- FGF4 (fibroblast growth factor 4): ExTRI2; PMID 20133783
- FGF8 (fibroblast growth factor 8): ExTRI2 (0 up, 4 down); PMID 26572639, 20133783
- FTH1 (ferritin heavy chain 1): ExTRI2; PMID 36504353
- GSC (goosecoid homeobox): ExTRI2; PMID 20133783
- ISG15 (ISG15 ubiquitin like modifier): ExTRI2; PMID 26709698
- ME1 (malic enzyme 1): ExTRI2; PMID 36504353
- NFE2L2 (NFE2 like bZIP transcription factor 2): ExTRI2 (1 up, 2 down); PMID 36504353
- NQO1 (NAD(P)H quinone dehydrogenase 1): ExTRI2; PMID 36504353
- TIMP1 (TIMP metallopeptidase inhibitor 1): ExTRI2; PMID 37325923
- WWOX (WW domain containing oxidoreductase): ExTRI2 (0 up, 2 down); PMID 27572307

Targets with no sign in the literature, given a negative sign by the database's default rules (1):
- IGHE (immunoglobulin heavy constant epsilon): ExTRI2; PMID 26378653
